Automatic matches of the figure's words to Homo sapiens gene names (unchecked): TSC1, TSC2, RHEB, MTOR, ULK1, TFEB, MLST8

Caption: Factors Implicated in Insulin/Growth Factor-Induced Regulation of Mammalian or Mechanistic Target of Rapamycin (mTOR) Complex-1 (mTORC1). In response to cellular stimulation by mitogens (e.g., insulin/growth factors), activation of the mTORC1 protein complex leads to phosphorylation of several downstream targets, such as Unc-51-like autophagy-activating kinase 1 (ULK1), transcription factor EB (TFEB), S6K1, and 4EBP1, to regulate processes such as autophagy, protein synthesis, and cell growth and proliferation. The presence of insulin/growth factors leads to increased protein kinase B (PKB/Akt) activity, which, in turn, phosphorylates and inhibits the upstream repressor of mTORC1, known as tuberous sclerosis complex 2 (TSC2, which forms a complex with TSC1). This consequentially reduces the GTPase-activating protein (GAP) activity of TSC2 towards the G-protein Rheb, which then accumulates in its GTP-bound active form, thereby promoting stimulation of its target mTORC1. By contrast, following insulin/growth factor deprivation, diminished PKB/Akt activity leads to increased TSC2 GAP activity towards Rheb and reduced mTORC1 activation. Evidence also implicates a role for regulated in development and DNA damage response 1 (REDD1) in modulating the TSC2-Rheb-mTORC1 pathway, whereby REDD1 may act to sequester 14-3-3 proteins away from TSC2, enabling the latter to then repress Rheb activity. Alternatively, REDD1 has been suggested to facilitate the association of protein phosphatase 2A (PP2A) with PKB/Akt, leading to inactivation of the protein kinase, which, in turn, would promote increased TSC2 GAP activity towards Rheb and subsequent repression of mTORC1. In addition to mitogenic stimuli, amino acids also confer a potent stimulatory effect on mTORC1 (Box 2 and Figure 2, main text). Black arrows indicate a stimulatory effect, whereas blunt red arrows indicate an inhibitory action.
Paper: Is REDD1 a Metabolic Éminence Grise?. Christopher Lipina, et al. Trends Endocrinol Metab. 2016 Dec;27(12):868-880. PMC5119498, F1
Pathway figure: Factors Implicated in Insulin/Growth Factor-Induced Regulation of Mammalian or Mechanistic Target of Rapamycin (mTOR) Complex-1 (mTORC1)
